Relations of Homo sapiens UBQLNL in Comparative Toxicogenomics Database, through Pathway Commons
This database curates links between chemicals and genes. Its gene-to-gene pairs are inferred by rule, often only because both genes are linked to the same chemical, so the cited papers may not show a direct effect.

UBQLNL has its state changed by CXCL8 [PMID 25435355, 28238931]; HSPA1A [PMID 25435355, 31730894].
UBQLNL is affected by 2,3,7,8-tetrachlorodibenzodioxine [PMID 22574217]; Arsenic [PMID 25304211]; S-(1,2-dichlorovinyl)-L-cysteine [PMID 35811015]; aflatoxin B1 [PMID 27153756]; all-trans-retinoic acid [PMID 33167477]; benzo[a]pyrene [PMID 25435355, 27901495, 32234424]; bis(2-ethylhexyl) phthalate [PMID 31163220]; butanal [PMID 26079696]; leflunomide [PMID 28988120]; propanal [PMID 26079696]; silicon dioxide [PMID 23806026]; sodium arsenite [PMID 29301061, 34032870]; sunitinib [PMID 31533062]; valproic acid [PMID 23179753].